hypothetical protein (PA2929)

Organism: Pseudomonas aeruginosa PAO1
Location: Cytoplasmic Membrane
General function: amino acid transport